Pathway figure: Proposed strategies and small molecules (direct and indirect) that could promote or inhibit YAP/TAZ activity
Paper: Targeting the Hippo pathway in cancer, fibrosis, wound healing and regenerative medicine. Anwesha Dey, et al. Nat Rev Drug Discov. ;19(7):480-494. PMC7880238, F2
Possible Homo sapiens genes, matched automatically to the figure's text: SRC, MAPK4, MST1, MAP4K3, MAP4K5, MAP4K4, MAP4K1, MAP4K2, AMOT, RHOA, LATS2, LATS1, NUAK2, CA3, VGLL4
Possible Mus musculus genes, matched automatically to the figure's text: Src, Mapk4, Mst1, Map4k3, Map4k5, Map4k4, Map4k1, Map4k2, Amot, Rhoa, Lats2, Lats1, Nuak2, Vgll4

Caption: Opportunities exist for small molecules for biological intervention of key YAP/TAZ-regulatory signals that may offer targeted medical promise. These include various targets that would result in repression of YAP/TAZ nuclear activity (shown in red boxes), such as inhibitors of repressors of LATS1/2 activity, inhibitors of YAP/TAZ interacting transcription factors (such as the TEAD family) or inhibitors of important downstream target genes that drive aberrant biological processes. Activation of YAP/TAZ may also be desirable, such as in the context of medical regenerative strategies, and may be achieved by repressing the activity of effectors that promote YAP/TAZ cytoplasmic retention (shown in blue boxes). CTGF, connective tissue growth factor; GPCR, G protein-coupled receptor.
